EC 3.4.21.49: hypodermin C

Other names: Hypoderma collagenase
Class: Hydrolases (EC 3.-.-.-) > Acting on peptide bonds (peptidases) (EC 3.4.-.-) > Serine endopeptidases (EC 3.4.21.-)
Reaction catalysed:
- Hydrolysis of proteins including native collagen at Xaa-|-Ala bond leaving an N-terminal (75%) and a C-terminal (25%) fragment
Comments:
- Little action on small molecule substrates of trypsin, chymotrypsin, elastase or microbial collagenases.
- Belongs to peptidase family S1.

Swiss-Prot proteins (1 in 1 organisms):
- Hypoderma lineatum (Early cattle grub) (Common cattle grub): P08897
